RHEA:69064: N(delta),N(omega')-dihydroxy-N(omega)-methyl-L-arginine + O2 = N(delta)-hydroxy-N(omega)-methyl-N(omega)-nitroso-L-citrulline + H2O

Participants:
- N(delta),N(omega')-dihydroxy-N(omega)-methyl-L-arginine [Nδ,Nω'-dihydroxy-Nω-methyl-L-arginine zwitterion]: CHEBI:143208; formula C7H16N4O4, charge 0; SMILES CNC(=NO)N(O)CCC[C@H]([NH3+])C(=O)[O-]
- O2 [dioxygen]: CHEBI:15379; formula O2, charge 0; SMILES O=O
- N(delta)-hydroxy-N(omega)-methyl-N(omega)-nitroso-L-citrulline [Nδ-hydroxy-Nω-methyl-Nω-nitroso-L-citrulline zwitterion]: CHEBI:143209; formula C7H14N4O5, charge 0; SMILES CN(N=O)C(=O)N(O)CCC[C@H]([NH3+])C(=O)[O-]
- H2O [water]: CHEBI:15377; formula H2O, charge 0; SMILES O
Reaction SMILES (left to right): CNC(=NO)N(O)CCC[C@H]([NH3+])C(=O)[O-].O=O>>CN(N=O)C(=O)N(O)CCC[C@H]([NH3+])C(=O)[O-].[H]O[H]
Status: approved, chemically balanced.
Cross-references: MetaCyc RXN-22536; KEGG R12924
Comment: RHEA:69064 part of RHEA:69052

Enzymes curated in Swiss-Prot (1 proteins, 1 organisms):
- Streptomyces achromogenes subsp. streptozoticus: sznF, Nitrosourea synthase (A0A411MR89; physiological direction left-to-right; experimental; PMID:30728519, PMID:34004115)

Literature: PMID:33468680, PMID:30728519, PMID:30763082, PMID:32511919, PMID:34004115
